Curated chemical-gene interactions, Comparative Toxicogenomics Database
Organism: Mus musculus

Effects on cell and tissue processes:
- the compound inhibits the reaction [INS protein results in increased establishment of protein localization to plasma membrane], in 3T3-L1 Cells (PMID 30591588)
- the compound inhibits the reaction [[INS protein results in increased establishment of protein localization to plasma membrane] which affects the localization of SLC2A4 protein], in 3T3-L1 Cells (PMID 30591588)

Compound: crinamine (MeSH C411129)
